# CKA2

Organism: Arabidopsis thaliana
Source: iPTMnet
Note: the organism is that of the substrates

Substrates (phosphorylation sites) (1):
- PDE312 (Nucleic acid-binding, OB-fold-like protein): S396 (RLIMS-P); S434 (RLIMS-P); S95 (RLIMS-P); PMID 29330702
